Pathway figure: Schematic illustration showing mechanisms of smooth muscle cell (SMC) phenotypic switching
Paper: Redox control of vascular smooth muscle cell function and plasticity. Brittany G. Durgin, et al. Lab Invest. 2018 Oct;98(10):1254-1262. PMC6102093, Fig. 1
Text mining of the figure suggests these Homo sapiens genes: MFN2, CYB5R3, NOX1, NOX4, ACTA2, MYH11

Caption: Schematic illustration showing mechanisms of smooth muscle cell (SMC) phenotypic switching. In response to vascular disease, SMC phenotypically switch from contractile cells to proliferative and migratory SMC characterized by downregulation of SMC contractile proteins (ex. smooth muscle α actin (ACTA2), smooth muscle myosin heavy chain 11 (MYH11)). SMC mitogen platelet derived growth factor beta (PDGF-BB) is known to induce SMC phenotypic switching. PDGF-BB can change cell bioenergetics, including shifting SMC metabolism to fatty-acid oxidation, increasing reactive oxygen species (ROS) production, and inducing mitochondrial fission, via increasing phosphorylation of dynamin-related protein 1 (DRP1) and decreasing mitofusin 2 (MFN2) levels. Vascular nicotinamide adenine dinucleotide phosphate (NADPH) oxidases (NOX) NOX1 and NOX4 generate superoxide (O2−) and are known to drive SMC switching. The soluble guanylate cyclase (sGC)-cyclic guanosine monophosphate (cGMP)-protein kinase G (PKG) pathway signaling maintains SMC quiescence and mediates physiological vessel dilation. Excessive ROS generation results in oxidation of the sGC heme iron (Fe2+ to Fe3+) inhibiting binding of nitric oxide (NO) to sGC. Restoration of the sGC heme iron back to its NO-sensitive Fe2+ state is done endogenously by NADH cytochrome B5 reductase 3 (Cyb5R3)
